Automatic matches of the figure's words to Homo sapiens gene names (unchecked): LDLR, CD81, CLDN1, OCLN
Automatic matches of the figure's words to Mus musculus gene names (unchecked): Ldlr, Cd81, Cldn1, Ocln

Caption: The replication cycle of HCV. Lipo-viral particle binds to the host cellular receptors such as LDLR, SRB1, CD81, claudin1 and others (please refer to the main text). Following attachment, the virus enters the target cell via clathrin-mediated endocytosis. Upon entry, HCV RNA is released into the cytoplasm and is directly translated via an IRES at the ER. A polyprotein precursor is then processed by both viral and host proteases. Non-structural viral proteins and host factors form a membranous web and replication complexes that are used for synthesis of multiple HCV RNA copies. Viral progenies are packed, forming nucleocapsid that is enriched by viral envelope glycoprotein. The access to the lipoprotein pathway provides conditions for incorporation of neutral lipids and apolipoproteins and formation of the mature lipo-viral particle released from hepatocytes by exocytosis.
Paper: Hepatitis C Virus Uses Host Lipids to Its Own Advantage. Malgorzata Sidorkiewicz. Metabolites. 2021 May;11(5):273. PMC8145847, F3
Pathway figure: Hepatitis C Virus Uses Host Lipids to Its Own Advantage
